Curated chemical-gene interactions, Comparative Toxicogenomics Database
Organism: Pimephales promelas

The compound results in increased activity of protein:
- MAO (PMID 26736051)

Compound: Wastewater (MeSH D062065)
